titanium dioxide (part 3 of 13)
Mus musculus, Comparative Toxicogenomics Database, MeSH C009495

- Aadacl2fm2, AB124611, Abca17, Abhd15, Abhd18, Acan, Acly, Acot12, Acox2, Acsbg2, Acsbg3, Acss3, Acta2, Actl7b, Adad1, Adam2, Adamts12, Adamtsl5, Adgrf2, Afp, Akap10, Akr1c20, Aldh16a1, Aldh3b2, Anapc7, Ang3, Angpt4, Ankrd2, Ankrd23, Ano7, Anp32a, Ap3s1, Apob, Apol10a, Aqp5, Aqp7, Arhgap26, Arsk, Ascl4, Atp13a4, Atp4b, Atp7b, Atr, Atxn7l1os2, Auh, Avpr2, Batf, Bbx, Bglap3, Bicdl1, Bmp5, Btbd35f27, Btbd35f28, Cabp4, Cabs1, Capn15, Catsperd, Ccdc158, Ccdc187, Ccdc27, Ccdc42, Ccdc54, Ccdc60, Ccdc69, Ccdc87, Ccer2, Ccl2, Ccn4, Ccna1, Ccr1l1, Cd1d2, Cd4, Cdh11, Cdh20, Cdk3, Cdkn2a, Ceacam13, Cecr2, Cela3b, Cenpp, Cep120, Chdh, Chek1, Cib4, Cimap3, Cimip2b, Clec1b, Clec2h, Cmtm1, Cngb1, Cnpy1, Cntnap5b, Col25a1, Col6a2, Col8a1, Col9a3, Cpa3, Cped1, Cplane2, Cpvl, Cr2, Csnk2a2ip, Csprs, Cstdc4, Cts3, Cyb5d1, Cyp21a1, Cyp27a1, Cyp2c29, Cyp2c68, Cyp2d12, Cyp2j13, Cyp2u1, Cyp3a59, Cyp4a30b, Cypt1, D15Ertd55e, D3Ertd711e, Dact2, Ddx3y, Defa38, Defb13, Defb15, Defb37, Dennd1b, Desi1, Dipk1c, Dnaaf10, Dnaaf6, Dnah7a, Dnajc14, Dnmt3l, Dnttip1, Dop1a, Dph1, Dtx3l, Ear12, Egfbp2, Eif2s3x, Eif2s3y, Entr1, Epcam, Etd, Ewsr1, Exo1, Ext2, F13a1, F13b, Fabp4, Fam110c (PMID 35295148)
- Fam167b, Fam170a, Fam228a, Fam243, Fam53b, Fbxl21, Fbxl8, Fbxw19, Fga, Fgf22, Fgfr2, Fgfr3, Fosl2, Foxl1, Foxl2os, Foxo4, Foxp2, Fthl17f, Fxyd3, Fyb2, Galnt6, Gata3un, Gcg, Gja5, Glipr1, Glipr1l1, Gmps, Gpr152, Gpr50, Gpr55, Gpr84, Grk3, Gtf2a1, Gucy2d, Gucy2e, H1f3, H2bc23, Havcr1, Hdgfl1, Heatr9, Hivep3, Hjv, Hmx1, Hnf4aos, Hoxb1, Hoxb9, Hoxd3, Hp, Hrnr, Hsbp1l1, Hsd17b2, Hsf3, Hsf4, Hsh2d, Hus1b, Ifitm10, Ifitm5, Ifna16, Ifna5, Ifnlr1, Il15ra, Il1r1, Il1rl1, Il1rl2, Il1rn, Inca1, Insyn2a, Ints9, Iqcf4, Isg15, Itih4, Jakmip3, Kcnh6, Kcnip2, Kcnk18, Kdm5b, Kdm7a, Kidins220, Kiss1, Klf14, Klk1b3, Kpna7, Krt36, Krt88, Krtap20-21, Krtap5-4, Krtap5-5, Krtap6-5, Lce1b, Lcn9, Lcp2, Ldlrad3, Lefty1, Lemd1, Lgals4, Lipt1, Lrcol1, Lrrc39, Lrrc43, Lyplal1, Mageb3, Map3k7cl, Mbd3l1, Mcam, Mccc2, Me3, Med13, Mef2b, Meiob, Mesp1, Mme, Mmp1b, Mmp25, Mmp9, Mpeg1, Mpp4, Mpped1, Mptx1, Mrgpra6, Mrgprb5, Mroh7, Mrrf, Ms4a20, Mt4, Mtnr1a, Muc19, Mylk3, Myrfl, Naif1, Nasp, Nat1, Nat2, Nbeal2, Ncapg2, Ncstn, Nhlrc3, Nkx2-1, Nlrp4e, Nmbr, Npffr2, Nphs1, Nps, Nudt18, Nup50l, Nup62cl, Oas1f, Oip5, Olfr255, Onecut1, Opn5 (PMID 35295148)
- Or10a5, Or10g9, Or10n1, Or13a18, Or14j9, Or1e35, Or1j14, Or2ag1, Or2g1, Or2h1b, Or2j6, Or2t44, Or2w1, Or3a1c, Or4c114, Or4c29, Or4f62, Or4k37, Or4l1, Or52e2, Or52h2, Or52w1, Or56a4, Or5b108, Or5j3, Or5p72, Or5w22, Or6c1, Or6c68, Or6k2, Or7a38, Or8b1, Or8b12b, Or8b44, Or8k31, Or8s10, Or8u10, Orai3, Otol1, Pabir3, Padi6, Patj, Pax1, Pax2, Pcdhb5, Pde3b, Pdx1, Peg3os, Pglyrp2, Pgr, Phex, Phf11c, Phykpl, Pierce1, Pih1d2, Pira11, Pisd-ps2, Pla2g5, Platr10, Pnma5, Pou2f3, Pou4f3, Prdm12, Prdm15, Prkx, Prl3d2, Prph2, Prss55, Prss58, Psg19, Ptf1a, Ptpn1, Ptpn14, Ptpn7, Ptprg, Pycr1, R74862, Rab27a, Rad54b, Rag1, Ralgapa2, Rasgrf2, Rdh19, Reg2, Renbp, Rffl, Rfx5, Rfx8, Rgs9bp, Rheb, Rhox3f, Rnf148, Rp1, Rpl39l, Runx3, S100a3, Scgb1b2, Sctr, Sdr16c6, Sec14l3, Semg1, Septin12, Serpina1a, Sgk2, Shank3, Sis, Slc10a6, Slc16a10, Slc24a1, Slc25a54, Slc2a9, Slc38a8, Slc8a1, Slc9a5, Slfn1, Smcr8, Snrpc, Sort1, Sp110, Spaca3, Sprr1b, Spta1, St14, Stc1, Steap2, Stil, Stk11ip, Strm, Sult6b1, Svopl, Sycp3, Syde2, Syna, Sypl2, Taf7l2, Tafa4, Tbc1d4, Tcf23, Tcf7, Tcp11, Tcp11l1, Tcte2, Tes, Tescl, Tex16, Tex22, Tex55, Thbs4, Themis, Thsd7b (PMID 35295148)
- Ticrr, Timd2, Tjap1, Tlr1, Cdc50c, Tmtc3, Tnfrsf22, Tnk2os, Tnmd, Tnni1, Tns4, Tpm3, Trabd2b, Traf2, Treml6, Trim42, Trim58, Trp53rka, Ttc19, Ttc38, Ttc41, Ttll13, Ttll2, Ttll9, Txndc8, Ube2d2b, Ucp1, Uhrf1, Urah, Ush2a, Usp17lc, Usp27x, Uty, Vegfd, Vmn1r23, Vmn1r235, Vmn1r44, Vmn1r45, Vmn1r73, Vmn1r81, Vmn2r10, Vmn2r116, Vmn2r42, Vmn2r67, Vmo1, Vps35l, Wap, Wdfy1, Wfdc21, Wnt8b, Xirp1, Zbp1, Zfhx2, Zfp157, Zfp169, Zfp740, Zfp775, Zfp93, Zpbp2, Zscan4c (PMID 35295148)
- Aass, Abcg1, Ackr4, Acoxl, Acss1, Adamts9, Adgre1, Adm, Ahr, Aldh1l2, Alox5, Angpt2, Ankrd11, Antxr1, Antxr2, Aox3, Aplp2, Apol7c, Arhgap30, Arhgap4, Arl5c, Atf7ip, Atp6v0e2, Avpr1a, Blnk, Cand1, Casp12, Cavin1, Cbfa2t3, Cbr2, Ccl5, Ccng2, Ccni, Ccnjl, Ccr6, Cd1d1, Cd72, Cd74, Cd79b, Ces2b, Chtf8, Clmn, Cpm, Crebl2, Csf1r, Cx3cl1, Cxcr5, Cybb, Cybrd1, Cytip, D10Bwg1070e, Ddc, Ddr2, Ddx17, Ddx5, Dgkg, Dhx29, Dixdc1, Dlat, Dleu2, Dnah8, Dntt, Dock10, Dpp4, Ebi3, Eif4a2, Emb, Enpp5, Epc2, Ets1, Etv1, Evl, Eya1, Fgfr4, Fyb1, Gata3, Gbp2, Gbp4, Gbp5, Gbp6, Gbp7, Gbp9, Glcci1, Glg1, Gng11, Gprasp1, Gprasp2, Gpsm2, Grem2, Gsg1l, Gvin1, Gzma, H1f2, H2-Aa, H2-Ab1, H2bc4, H2-DMb1, H2-Oa, H2-T23, H2-T11-ps, Hc, Hebp1, Hexa, Hhex, Ifi203, Ifi47, Ift81, Igflr1, Ighm, Ighg3, Igsf10, Igtp, Il10ra, Il17rd, Irf1, Irf2bp2, Irf8, Irgm1, Irgm2, Itga1, Itga4, Itgal, Itgb7, Itm2b, Izumo4, Kdr, Kif26b, Klf12, Klf4, Klhdc8b, Klhl24, Klra15, Klra7, Klra8, Krtap17-1, Lck, Lef1, Limd2, Lrrc17, Lrrc23, Ltb, Ly6d, Ly86, Lyz2, Map4k1, Meg3, Mettl24, Mfsd6, Mid1, Mppe1 (PMID 27760801)
- Ms4a1, Ms4a4c, Msh2, Myh7, Myo1g, Naip5, Nkain4, Nkg7, Nr4a1, Nrn1, Nuak1, Numa1, Nup210, Nxph3, Oga, Ogt, Pamr1, Pcdh12, Pgm5, Phf24, Piezo2, Pitpnc1, Plac8, Plekha6, Plxdc1, Plxdc2, Pou2af1, Ppp1r14c, Ppp1r3c, Prdm6, Prdm8, Prkcb, Prr5l, Psmb9, Ptprd, Ptpro, Ptprs, Rab5c, Rasl11a, Rassf4, Rdm1, Rec8, Rgl1, Rgs3, Rnase6, Rnf213, Rpl22, Rpl27a, Runx1t1, Samd12, Sdc2, Serf1, Sftpc, Sh3bp5, Siae, Sin3b, Sipa1l1, Slc26a10, Slc38a5, Smarca2, Snhg20, Sox11, Spaar, Spib, Spink5, Spn, Sppl3, Sstr4, St8sia4, Stard9, Stat1, Stk10, Stmn1, Stmn2, Sun2, Swap70, Taf15, Tbx21, Tcp11l2, Tet3, Thbs3, Themis2, Tmcc3, Tmem109, Tmem14a, Tmem200a, Tmem221, Tmem229b, Tmem35a, Tnfrsf13c, Tnfrsf19, Traf1, Traf3ip3, Trbv14, Treml1, Treml4, Tril, Trp53bp2, Tspan13, Tspan32, Txk, Vangl2, Wdfy4, Xist, Zbtb20, Zfp287, Zfp770 (PMID 27760801)
- Apoa4, Brap, Ces2h, Clec4f, Ctcflos, Cyp26a1, Cyp2a12, Cyp2c23, Cyp4a32, Cyp7a1, Cyp7b1, Elovl3, Gadd45a, Gstp3, Hbb-bs, Hsd3b5, Keg1, Mup1, Mup14, Mup21, Mup3, Mup5, Mup9, Nhsl3, Phyh, Rarres1, Rbm33, Rock2, Scamp5, Serpina12, Serpina1e, Serpina3c, Slc41a2, Slc7a2, Tsc22d1, Usp47 (PMID 31298478)
- Acaa1b, Agtr1a, Akr1e1, Ang4, Angptl4, Bex2, Bex4, Cdh13, Chia1, Cidec, Efhd1, Fam107a, Fkbp5, Gap43, Hbb-b1, Ikbip, Lims2, Lmcd1, Map3k6, Mbd1, Npr3, Pcolce2, Polr1f, Ppp1r1b, Prkag3, Ramp3, Retnlg, Spon2, Srp9, Tnn, Tspan18, Ttc27, Zfp871 (PMID 19464567)
- Adipoq, Akr1b7, Akr1c19, Arhgef16, Atp2b1, C8b, Ca3, Clca1, Cldn4, Cplx1, Ctf1, Cxcl17, Cyp2a5, Cyp2b10, Cyp2f2, Degs2, Foxn4, Il4i1, Itga2, Kcnrg, Lcn2, Lep, Lrrc26, Mdh1b, Sftpd, Slc12a8, Tbx3 (PMID 23131501)
- Dnaaf4, Ghrhr, H2-M9, Hspa1b, Ins1, P2rx7, Padi1, Padi2, Polr2d, Pten, Tceal5, Trib3, Ube2g2, Zfp9 (PMID 29128614)
- Mir125b-1, Mir144, Mir181b-1, Mir182, Mir26a-2, Mir27a, Mir363, Mir92-1 (PMID 29247641)
- Cpne5, Mir223, Mir342, Ppbp, SIGLEC5 (PMID 21259345)
- Grin1, Grin2a, Grin2b, Grm2 (PMID 25411160)
- Ar, Gpx1, Hsd3b1 (PMID 39661493)
- Cyp17a1, Hsd17b10 (PMID 24241477)
- Bcl2 (PMID 20381595)
- Cldn3 (PMID 32333507)
- Dazl (PMID 39580016)

Titanium dioxide results in increased expression of mRNA:
- Aard, Aars1, Aatk, Abca13, Abca7, Abcg1, Ackr1, Acly, Acod1, Acot1, Acsl4, Actb, Actn3, Adamts1, Adgre1, Adgre4, Adgrf5, Adm, Adora2a, Adra1b, Afdn, Afp, Ago1, Agpat1, Aif1, Akr1b7, Akr1b8, Akr1c19, Aldh1a2, Alox5ap, Amdhd2, Amer2, Angpt2, Angptl4, Ankrd44, Apba2, Apbb1ip, Apobec1, Apobec3, Apol6, Apol7a, Apol9a, Apol9b, App, Appl2, Aqp7, Aqp8, Areg, Arfgef3, Arg2, Arhgap15, Arhgap20, Arhgap22, Arhgap30, Arhgap4, Arhgap8, Arhgdib, Arhgef26, Arhgef6, Arl15, Arpc3, Arrb2, Asb17, Asf1b, Ash2l, Asprv1, Atad2b, Atp10d, Atp11a, Atp1a1, Aurka, Aurkb, B2m, B4galnt1, Bach1, Bank1, Batf, Batf2, Batf3, Baz2a, Bcl11a, Bcl2a1c, Bclaf1, Bex3, Bfsp2, Bglap3, Bicc1, Birc3, Birc5, Blnk, Bmal1, Bmp2k, Bmper, Bpgm, Bst2, Btc, Btg2, Bub1, Bub1b, C1qa, C1qc, C1ra, C2cd4b, C4bp, C5ar2, C6, Cacna1s, Cadm4, Calr, Camk2a, Canx, Ca14, Ca4, Ca6, Card11, Casp1, Casp4, Cass4, Casz1, Cblb, Cbx3, Ccdc150, Ccdc167, Ccdc30, Ccdc88a, Ccdc88b, Cckar, Ccl5, Ccn1, Ccn4, Ccna2, Ccnb1, Ccnb2, Ccne1, Ccni, Ccr2, Ccr6, Ccr7, Scart1, Cd177, Cd19, Cd2, Cd22, Cd2ap, Cd300c2, Cd300lf, Cd3g, Cd44, Cd48, Cd5 (PMID 23557971)
- Cd52, Cd53, Cd59a, Cd5l, Cd6, Cd63, Cd68, Cd7, Cd72, Cd74, Cd79b, Cd83, Cd8b1, Cdc20, Cdc37l1, Cdca2, Cdca3, Cdca5, Cdca7, Cdca8, Cdcp1, Cdh1, Cdh11, Cdk1, Cdk13, Cdk19, Cdk8, Cdkn2c, Cdkn3, Cdo1, Cdt1, Cebpb, Cenpe, Cenpf, Cenph, Cenpk, Cenpq, Cep126, Cep43, Cep55, Cfi, Cfp, Cftr, Chaf1a, Chaf1b, Chd3, Chit1, Chl1, Ciita, Cirbp, Ckap4, Cks1b, Cks2, Clcn2, Clec10a, Clec4a2, Clec4b1, Clec4d, Clec4e, Clec4n, Clec7a, Clmp, Clu, Cluh, Cma1, Cmas, Cmpk2, Cnfn, Col18a1, Col22a1, Col23a1, Col4a4, Col5a3, Col8a1, Copg2, Copg2os2, Coro1a, Cotl1, Cpeb3, Cpm, Cpxm1, Crabp1, Creld2, Crip1, Crybg1, Crybg2, Csf2, Csf2rb, Csf2rb2, Csf3r, Cst13, Cstad, Cstb, Ctnnd2, Ctps1, Ctsb, Ctsc, Ctse, Ctss, Ctsw, Cxcl12, Cxcl15, Cxcl16, Cxcl3, Cxcr2, Cxcr3, Cxcr4, Cxcr5, Cyb5rl, Cyba, Cyp2d22, Cyp2e1, Cyp7b1, Cyrib, Cystm1, Cytip, D6Ertd456e, Dab2, Dalrd3, Dapk1, Dcbld1, Dck, Dclk1, Dclre1c, Ddah1, Ddit4, Ddx25, Ddx3y, Ddx6, Ddx60, Dennd2d, Depdc1b, Derl3, Dgke, Dhcr24, Dhx58, Dis3l2, Disp2, Dmbt1, Dmxl2, Dnah8, Dnajb11, Dnajb3, Dnajc3, Dnmt3l, Dok2, Dpy19l3, Dscc1, Dtl, Dtwd2 (PMID 23557971)
- Dtx1, Dtymk, Dus1l, Dusp1, Dusp2, Dusp26, Dusp6, Dync2i2, Dynlt2b, E2f7, Eaf2, Ebi3, Ect2, Edc4, Edn1, Eef1a1, Efemp2, Efhd2, Efs, Egr1, Egr2, Eid1, Eif1ax, Eif2ak2, Eif3e, Eif4a1, Eif4ebp1, Elf5, Ell2, Emid1, Enpp2, Epc1, Epsti1, Ero1b, Erp29, Esm1, Espl1, Esrp2, Eva1a, Evi2a, Exo1, Exoc3l4, F10, F13a1, F7, Fabp7, Fam181b, Fancd2, Fanci, Fat3, Fbxo32, Fcer1g, Fcer2a, Fcgr1, Fcho1, Fcmr, Fcna, Fcrla, Fem1b, Fgd5, Fgr, Fignl1, Fkbp11, Fmr1nb, Fn1, Fnbp1l, Fos, Fosl1, Foxg1, Foxp1, Fth1, Fxyd4, Fxyd5, Fyb1, G3bp1, Gab1, Gabra3, Gadd45g, Gale, Gatm, Gbp2, Gbp3, Gbp6, Gclc, Gdf15, Gem, Gid8, Gins1, Gjb6, Glipr2, Glis1, Glod5, Glycam1, Gmnn, Gmppb, Gna13, Gna14, Gns, Gpat4, Gpcpd1, Gpr162, Gpr171, Gpr176, Gpr65, Gpr83, Gramd1b, Grhl2, Grk3, Grk6, Gsr, Gzma, H1f1, H1f2, H1f4, H2-Aa, H2ac10, H2ac13, H2ac15, H2ac23, H2ax, H2az1, H2-D1, H2-DMa, H2-DMb1, H2-DMb2, H2-K2, H2-Oa, H2-Q1, H2-Q10, H2-Q2, H2-Q7, H2-Q8, H2-T10, H3f3b, H60a, Hadh, Hamp2, Hap1, Has2, Havcr2, Hba-ps4, Hbegf, Hcar2, Hcls1, Hcst, Heatr5a, Helq, Hepacam, Hexb, Heyl (PMID 23557971)
- Hhex, Hhip, Hivep3, Hmgb2, Hmgcr, Hmgcs1, Hmgn3, Hmox1, Hnrnpa3, Hoxb7, Hoxc6, Hoxc9, Hpn, Hpx, Hs6st2, Hsd17b7, Hsp90b1, Hspa5, Htr1f, Huwe1, Hvcn1, Hyou1, Icosl, Id2, Idi1, Ids, Ier2, Ier3, Ifi202b, Ifi203, Ifi204, Ifi205, Ifi27, Ifi27l2a, Ifi44, Ifi47, Ifih1, Ifit1, Ifit2, Ifit3, Ifitm3, Ifitm6, Ifitm7, Ifngr2, Ift56, Igf2bp3, Igfbp1, Ighg, Ighg1, Ighg3, Ighm, Ighv14-4, Ighv1-47, Ighv1-56, Ighv1-62-1, Ighv1-66, Ighv1-72, Ighv1-77, Igk-V1, Igkv1-132, Igkv1-133, Igkv1-135, Igkv2-116, Igkv4-55, Igkv4-63, Igkv4-72, Igkv6-14, Iglv1, Igsf3, Igsf5, Igsf6, Igtp, Iigp1, Ikzf1, Ikzf3, Il18bp, Il1b, Il1rn, Il33, Il6, Il7r, Incenp, Inhbb, Insl6, Ipo5, Irf4, Irf7, Irf9, Irgm1, Isg15, Isg20, Isyna1, Itgax, Itgb6, Itgb7, Jaml, Jchain, Jpt2, Junb, Kalrn, Kank1, Kbtbd11, Kcne4, Kctd12, Kctd8, Kdm4a, Khdrbs1, Khdrbs3, Kif18b, Kif20a, Kif21b, Kif22, Kif23, Kif4, Kifc5b, Klb, Klra15, Klra16, Klra21, Klra23, Klra7, Klra8, Klrb1a, Klrb1c, Klrc1, Klrd1, Kmt5a, Kntc1, Krt20, Krtap3-2, Krtcap3, Lactb, Lair1, Lamc2, Lamp3, Lap3, Lasp1, Lat2, Slc7a8, Lck, Lcp1, Lcp2, Ldlr, Leo1, Lgals3, Lgals3bp, Lgals4, Lgi3, Lig1, Lilra6, Lipe (PMID 23557971)
- Lipo3, Lmna, Lpar1, Lpcat2, Lpxn, Lrp12, Lrp2, Lrp4, Lrrc18, Lrrc45, Lrrc8d, Lsm4, Lst1, Ly6a, Ly6c1, Ly6d, Ly6e, Ly6f, Ly6g6d, Ly6i, Ly6k, Ly75, Ly86, Ly96, Mad2l1, Maf, Mafb, Malt1, Manf, Mansc1, Map3k5, Map4k1, Mapk11, Mapk1ip1l, Mapk8, Marchf1, Marco, Mbd1, Mcm10, Mcm2, Mcm3, Mcm4, Mcm5, Mcm6, Mcm7, Mcoln3, Mdm4, Mecom, Med1, Mef2c, Mefv, Meis2, Melk, Meltf, Meox1, Mest, Mgam, Mgl2, Mia, Micall2, Mideas, Miip, Mki67, Mlec, Mlkl, Mmp14, Mmp3, Mmp7, Mmp8, Mmp9, Mpeg1, Mpped2, Mpzl2, Mrap, Mrps18b, Ms4a1, Ms4a4b, Ms4a4c, Ms4a6b, Ms4a6c, Ms4a6d, Msi2, Msl3l2, Msmo1, Msr1, Mt1, Mt2, Mtch2, Mthfd2, Mtx1, Mup5, Mvd, Mx2, Mybpc2, Mycl, Mydgf, Mylk, Myo1a, Myo1e, Myo1g, Myo5a, Mzb1, Naprt, Ncald, Ncapd2, Ncapg, Ncapg2, Ncf2, Ncf4, Nckap1l, Ncoa2, Ncor1, Ndufc1, Nebl, Nek2, Nek6, Neurl1a, Neurl3, Nfe2, Nfkb2, Nfkbia, Nfkbie, Nfkbiz, Nherf1, Nkd1, Nkg7, Nme1, Nme2, Nodal, Nol3, Npnt, Nr4a1, Nr4a2, Nrarp, Nrep, Nsd1, Nuak2, Nucb2, Nucks1, Nuf2, Nup155, Nusap1, Oas1a, Oas1c, Oas1f, Oas2, Oasl1, Oasl2, Ocln, Odc1 (PMID 23557971)
- Olr1, Onecut1, Onecut2, Oosp1, Or10q12, Or1f12, Or4b1d, Or52e4, Or5b97, Or5g27, Orm1, Orm2, Osbpl10, Ostc, P2rx6, P2rx7, P2ry2, P2ry6, Padi4, Pah, Paqr8, Paqr9, Parp9, Pask, Pbk, Pbp2, Pcdh17, Pcna, Pcnx2, Pcsk5, Pdcd1, Pde1a, Pde4d, Pdia3, Pdia4, Pdia6, Pdk3, Pdpk1, Pdpn, Pdxdc1, Pdyn, Pdzd11, Peg3, Pemt, Pepd, Pex11g, Pex5, Pglyrp2, Phf11a, Phf11d, Phf3, Phip, Pigz, Pik3r1, Pilra, Pilrb1, Pip5k1a, Pirb, Pisd, Pitpnm2, Piwil4, Pla2g2c, Pla2g2d, Plcg2, Plcl2, Pld1, Pld4, Plek, Plekha4, Plekhs1, Plet1, Plk1, Plk2, Plk3, Plpp6, Plxnb1, Plxnb2, Pmaip1, Pold3, Pomp, Pomt1, Pou2af1, Pou2f1, Pou5f1, Ppa1, Ppfibp1, Ppil6, Ppp1r14b, Ppp2cb, Ppp4r4, Prc1, Prdm1, Prdx6, Prf1, Prg2, Prim1, Prim2, Prkcb, Prr15, Psd, Psg16, Psmb8, Psme1, Pstpip1, Ptcd3, Ptger3, Ptgir, Ptgs1, Ptk2b, Ptpn22, Ptpn6, Ptprc, Ptprcap, Ptpre, Ptpro, Ptrh1, Ptx3, Pus3, Pxylp1, Pycard, Ifi209, Qpctl, Rab12, Rab18, Rab27a, Rab5c, Rab9b, Rabgap1l, Rabl6, Rac2, Racgap1, Rad18, Rad51, Radil, Ran, Rasa4, Rasal3, Rasgef1b, Rasgrp3, Rasl2-9, Rassf4, Rbm26, Rbm28, Rbm3, Rcc2, Reg1, Relb, Retnlb, Retnlg, Rfc2 (PMID 23557971)
- Rfc5, Rflna, Rgn, Rgs11, Rgs14, Rho, Rhoc, Rhou, Rigi, Ripk3, Rmrp, Rnase6, Rnd1, Rnf111, Rnf149, Rnf214, Rnf222, Rnf4, Rnf6, Rpgrip1, Rpn1, Rpn2, Rprd2, Rps2, Rps6ka1, Rrbp1, Rrm1, Rrm2, Rsad2, Rspo1, Rsrc1, Rtkn, Rtp4, Rwdd3, S100a11, S100a4, S100a8, S100a9, S1pr1, Saa2, Samd5, Samsn1, Satb1, Scfd1, Scly, Sdc4, Sdf2l1, Sec11c, Sec23b, Sec61a1, Sec61b, Sec61g, Sel1l, Sell, Selplg, Sema4a, Serpina3c, Serpina3g, Serpinb9, Serpine1, Serpinh1, Serpini1, Sf3b3, Sfrp1, Sfswap, Sftpa1, Sftpd, Sgk1, Sgo1, Sh3tc1, Shcbp1, Shh, Shroom1, Sirpa, Sirpb1a, Ska1, Skap1, Sla, Slamf6, Slamf9, Slc14a1, Slc16a6, Slc1a1, Slc1a3, Slc22a23, Slc23a3, Slc25a25, Slc25a37, Slc25a42, Slc26a9, Slc2a9, Slc34a2, Slc35b1, Slc35c1, Slc35d1, Slc43a2, Slc4a1, Slc4a8, Slco1a5, Slco4a1, Slco4c1, Slfn10, Slfn2, Slmap, Smarca2, Smpd3, Snap23, Snca, Sncg, Snrpn, Sntg1, Snx20, Snx5, Snx7, Socs1, Socs3, Socs4, Sod2, Sorcs2, Sox17, Sp100, Sp110, Sp4, Sp5, Spag5, Spata24, Spats2l, Spc25, Spcs2, Spcs3, Spib, Spidr, Spink4, Spink5, Spn, Spon1, Spon2, Spop, Sprr2d, Spry1, Sqle, Srp9, Srpk3, Srsf10, Srsf5, Ssr1, Stap2, Stat1, Stat2, Stfa1 (PMID 23557971)
- Stfa2l1, Stil, Sting1, Stk17b, Stxbp2, Sult1c2, Syce1, Syce2, Syngr1, Syt13, Tacc3, Tank, Taok2, Tapbp, Tbc1d10c, Tbx3, Tceal9, Tcf15, Tcf19, Tcirg1, Tcp11, Tcra, Tent5c, Tfcp2l1, Tff3, Tfrc, Tgfbi, Tgm1, Tgoln2, Themis2, Thyn1, Timd4, Timeless, Tipin, Tle6, Tlr1, Tlr2, Tm4sf4, Tm7sf2, Tmed2, Tmed3, Tmem163, Tmem171, Tmem176a, Tmem176b, Tmem200a, Tmem208, Tmem255a, Tmem256, Cdc50b, Tmem37, Tmem44, Tmem59l, Tmprss4, Tmtc2, Tnc, Tnfaip3, Tnfaip8l1, Tnfrsf11a, Tnfrsf13c, Tnfrsf17, Tnfrsf18, Tnfrsf1b, Tnfrsf4, Tnfrsf9, Tnfsf10, Tnfsf12, Tnfsf13b, Tnfsf14, Tnk1, Tnnc2, Tnrc6b, Tob2, Tonsl, Top2a, Topbp1, Tpx2, Traf1, Traf3, Traf3ip3, Trbv31, Trem1, Trem3, Treml4, Trhr2, Trib3, Tril, Trim27, Trim30a, Trim30d, Trim37, Trim55, Trip13, Troap, Trp53inp1, Trpc6, Trpv6, Tsc22d4, Tspan32, Tspo2, Tspoap1, Ttc7, Ttc8, Tuba1c, Tubb2a, Tubb5, Tubb6, Txk, Txnip, Tymp, Tyms, Tyms-ps, Tyrobp, Uba7, Ubash3b, Ubd, Ube2c, Ube2h, Ube2l6, Ube2o, Ube2t, Ubr2, Uck2, Ucma, Ucp1, Ugcg, Ugt1a6b, Uhrf1, Unc93a, Ung, Upf2, Upf3b, Urah, Usp18, Usp3, Usp44, Vars2, Vcam1, Vit, Vmn2r29, Vmp1, Wdfy4, Wdhd1, Wdr11, Wdr19, Wdr45, Wdr86, Wdr90, Wls, Wwc2 (PMID 23557971)
- Wwp1, Xaf1, Xist, Xlr4b, Xlr5c, Xylb, Yipf5, Zbp1, Zbtb32, Zc3hav1, Zcchc13, Zcchc18, Zeb2, Zfp36, Zfp472, Zfp593, Zfp652, Zhx1, Zmynd15, Zwilch (PMID 23557971)
- a, Aadacl2fm1, Aadacl3, Aadacl4fm4, Abcb11, Ablim1, Acer1, Ackr2, Actl9, Adam22, Adamts14, Adamts3, Adamtsl1, Adamtsl3, Adarb2, Adgrl2, Adm2, Afm, Ahr, Aicda, Aire, Akna, Akr1c21, Albfm1, Aldh7a1, Alox5, Angptl3, Ankrd1, Ankrd16, Ankrd48, Ankrd53, Ankrd7, Ano3, Anxa1, Anxa8, Aox4, Apoc2, Apoc3, Apol8, Apon, Arap2, Arhgap6, Arl14ep, Armh1, Dcph1, Arvcf, Asb7, Asxl3, Atcay, Atp2c2, Atp6v0a4, Atp6v1g3, Auts2, B4galt5, Bbs10, Bcas1os2, Bcl2l2, Bltp3a, Brinp3, Btk, C78197, C79562, Cabp2, Cabp5, Calcoco2, Calhm6, Calm4, Casp14, Castor1, Catsper4, Cav2, Cav3, Cblc, Ccdc121, Ccdc122, Ccdc14, Ccdc17, Ccdc171, Ccdc185, Ccdc92b, Ccdc93, Ccm2l, Ccnt2, Ccnyl1, Cd109, Cd226, Cd27, Cd38, Cd79a, Cd84, Cdc14a, Cdh23, Cdk14, Ceacam10, Ceacam2, Celrr, Cemip, Cep250, Cep295nl, Cfap70, Cfap74, Chic1, Chil4, Chrdl1, Chrm5, Chst10, Cldn19, Clec18a, Clec1a, Cmtm4, Cmya5, Cntfr, Cobll1, Col14a1, Col19a1, Col6a6, Corin, Cpb2, Crb1, Creb5, Crnn, Cryaa, Cryba1, Cryga, Crygd, Cryge, Crygf, Csf1, Csmd3, Csnk1g3, Csta2, Ctxn3, Cwc25, Cyb561d1, Cyb5r1, Cym, Cyp27b1, Cyp2r1, Cyp4b1, Cyp4f39, Cyp4f40, D10Ertd755e, D2Ertd295e, D2hgdh, D5Ertd798e, D6Ertd527e, Dcaf12l2, Dcc, Dct, Ddx4 (PMID 35295148)
- Defb19, Defb21, Defb28, Defb33, Defb36, Defb40, Defb45, Dennd6a, Dmc1, Dmd, Dnah10, Dnah5, Dnajc5, Dnase1l3, Dpep1, Dpep3, Dpy19l4, Dpys, Dse, Dsg4, Dsp, Duox1, Dux, Dydc2, Efcab5, Ehf, Eif1ad4, Eif4e2, Elf4, Entpd7, Epcip, Eqtn, Erap1, Ercc6l, Espn, Esr1, Esyt1, Etl4, Exoc6b, Fam167a, Fam184a, Fam25a, Fam50b, Fbxo17, Fcamr, Fcrl6, Fgf16, Fgf2, Fgf20, Fgf3, Fgf7, Fgfr4, Fggy, Fhad1, Fhl3, Filip1l, Fmn1, Fmo5, Fnd3c2, Foxh1, Foxp3, Fpr-rs6, Frmd4b, Gabrg3, Gadl1, Gal3st2, Galnt18, Galntl5, Garre1, Gas2l2, Gata1, Gata4, Gata6os, Gckr, Gcm1, Gh, Gkn2, Glp2r, Gltp, Glyctk, Gml, Gnas, Gpr149, Gpr150, Gprin3, Grifin, Grik2, Grip2, Gsdme, Gstm3, Guca1a, Gxylt2, Gzmb, H1f7, H2ab1, H3c8, Hapln1, Harbi1, Has2os, Hbb-bh2, Hcrt, Hdac8, Hemk1, Hepacam2, Hes3, Hgf, Hormad1, Hoxa11, Hoxb8, Hoxc13, Hoxd4, Hps5, Hpse, Hras, Hs3st6, Hs6st3, Hspb7, Htr1a, Ifna1, Ifna12, Ifna7, Ifnab, Il12b, Il16, Il1a, Il1f10, Il1rapl1, Il21, Il22ra2, Il25, Il2ra, Il9r, Impg2, Ipmk, Kcne3, Kcnh7, Kcnj6, Kcnq1, Kcnt2, Kctd11, Kctd14, Keg1, Kif15, Kif6, Kif9, Kirrel3, Klf17, Klhl30, Klhl38, Klk5 (PMID 35295148)
- Klkb1, Klra22, Klra4, Klrh1, Kndc1, Kplce, Krabd5, Krt15, Krt25, Krt72, Krtap1-4, Krtap24-1, Krtap4-20, Krtap8-1, Krtap9-3, Krtdap, Lax1, Lce1d, Lce1h, Lcn5, Lepr, Lgals6, Lias, Lilra5, Lipi, Lipn, Lpar2, Lpin1, Lrit3, Lrriq3, Lsmem1, Ly6g6f, Lypd10, Lyzl4, Lzts1, Magea1, Mageb1, Mageb6b1, Mars2, Marveld3, Mcf2l, Memo1, Mid1, Mkrn2os, Mllt3, Mlxip, Mmrn1, Morn3, Mrgprb2, Mrgprb4, Mrgprh, Mroh5, Msc, Msgn1, Msmp, Mtus1, Mug1, Mxra8, Mybpc1, Mycbpap, Myl7, Myod1, Myog, Myom2, Myt1l, Myzap, Naip7, Nbas, Nfib, Ngp, Nherf4, Nid1, Nipsnap3a, Nlgn3, Nlrp1a, Nlrp4c, Nlrp5, Nlrp5-ps, Nlrp9a, Nmur2, Nnt, Notch2, Nppb, Npy6r, Nqo2, Nr6a1, Nrg2, Nrg3os, Nrk, Nt5el, Ntn5, Ntng1, Ntsr2, Oas1e, Oas1h, Obox3, Obscn, Ocrl, Odad1, Odad4, Odam, Oosp3, Opn1sw, Oprd1, Oprm1, Or10ad1c, Or10ag57, Or10ag59, Or10c1, Or10d5j, Or10j3, Or10j7, Or11m3, Or12d15, Or12e13, Or12j4, Or13a21, Or13c7, Or13c7b, Or13c7c, Or14c45, Or1e26, Or1e31, Or1j21, Or1s2, Or2a14, Or2a20, Or2a57, Or2ak4, Or2b2b, Or2t26, Or2y13, Or2z2, Or4c127, Or4c35, Or4d2b, Or4f56, Or51a6, Or51f23, Or51m1, Or51t4, Or52ae9, Or52k2, Or52p2, Or5al7, Or5b101, Or5g26, Or5p4, Or5p55, Or5t5 (PMID 35295148)
- Or5v1, Or5v1b, Or6b3, Or6c1b, Or7e174, Or8b12i, Or8g21, Or8g51, Or8k1, Or8k35, Or8k40, Or9g19, Or9s23, Osm, Otor, P2rx4, P3h2, Pard3b, Pard6b, Parp4, Pcdh9, Pcdhga10, Pde4dip, Pde6c, Pde7b, Pde8a, Pdia2, Pds5b, Pdzk1, Pea15b-ps, Pfn2, Phka2, Phkb, Pigu, Pigv, Pik3c2b, Pik3c2g, Pkhd1l1, Plaat5, Platr21, Platr6, Plcz1, Plppr3, Plscr5, Podn, Pof1b, Pomc, Pon1, Pot1b, Potefam3a, Pou5f2, Pparg, Ppp1r1c, Ppp1r2-ps9, Ppwd1, Pramel19, Prg4, Prkn, Prl7d1, Prom2, Prrt2, Prss35, Prss59, Psg26, Psors1c2, Ptafr, Pten, Pter, Ptpn3, Pudp, Rasef, Rasl12, Rbm41, Rbms3, Rbpj, Rdh16f2, Rec114, Reg4, Rem1, Rergl, Resf1, Rftn2, Rhox2h, Rhox8, Ribc2, Ric3, Riiad1, Rimbp2, Rnf144b, Rpgr, Rpl6, Rreb1, Rskr, Rsph6a, Rtl3, Sacs, Sag, Samd13, Scara5, Scarf1, Scgb2b2, Scin, Sec63, Selp, Sema3d, Septin14, Serpina10, Serpinb11, Sfxn5, Sgcd, Sgcg, Sh3bgrl2, Sh3rf3, Shisal1, Siglecf, Six4, Skint1, Skint11, Skint4, Slc10a2, Slc10a5, Slc13a2, Slc16a5, Slc17a9, Slc1a2, Slc24a2, Slc39a5, Slc45a2, Slc9a7, Slco1a1, Slurp1, Sly, Smim1, Smok3b, Smok4a, Sned1, Snorc, Sntb1, Spaca6, Spag8, Spats1, Spdya, Speer8-ps1, Spesp1, Spg21, Spint1, Spopfm2, Spz1, Srrm3, Ssty1 (PMID 35295148)
- Stab2, Stard5, Stard7, Stkld1, Sub1, Susd5, Sv2c, Svil, Syn3, Synj2, Synpo, Syt2, Tafa3, Tanc2, Tas2r137, Tasl, Tbc1d31, Tbc1d8b, Tbpl2, Tdpoz2, Tdrd5, Tecrl, Tektl1, Terb1, Tesmin, Tet2, Tex35, Tex48, Thrb, Tinagl1, Tmed5, Tmem139, Tmem175, Tmem217, Tmem225, Tmem38b, Tmem81, Tmem87a, Tmprss5, Tmprss6, Tmt1a, Tnfrsf26, Tnfsfm13, Tnn, Trerf1, Trim12c, Trim40, Trim66, Trim71, Trpc5os, Trpm5, Tsga10, Tssk6, Ttll10, Ttll6, Ttpa, Ttyh2, Tunar, Ube2frt, Ubqln3, Ucn3, Ugt2b35, Ulk4, Upk1b, Upp2, Uroc1, Uts2, Vcan, Vcf2, Vcl, Vil1, Vmn1r151, Vmn1r21, Vmn1r227, Vmn1r228, Vmn1r56, Vmn2r114, Vmn2r121, Vmn2r43, Vmn2r46, Vmn2r53, Vmn2r66, Vps13c, Wars2, Wdcp, Xpnpep2, Xpr1, Zc3h12b, Zfp52, Zfp53, Zfp599, Zfp820, Zfp85, Zfp936, Zfp945, Zhx3, Zp3, Zpbp, Zpld1 (PMID 35295148)
- Aagab, Abhd16a, Abi3, Abraxas2, Acaa1b, Ace, Acin1, Aco1, Acot3, Acsf2, Acsf3, Adam4, Adcy10, Adipor2, Agbl2, Agfg2, Agxt2, Ahcy, Ahcyl1, AL117821, Aldh16a1, Aldh9a1, Aldoart2, Alms1, Ampd2, Anapc11, Ankrd17, Ap1g1, Aplp1, Apof, Arfgap2, Arglu1, Arhgap33os, Arhgef11, Arhgef7, Aspscr1, Astn2, Atad3aos, Atn1, Atosa, Atp11c, mt-Atp8, Atrnl1, B3gat2, Baat, Baiap2l1, Bcat2, Bckdk, Bloc1s3, Bmpr2, Bscl2, Btbd8, Btnl10, C77488, Cabin1, Cacna1f, Cacnb2, Calb1, Drc12, Ccdc66, Ccser1, Cdc42bpb, Cdc42ep5, Cdh7, Cep128, Cep162, Cep350, Cep57l1, Cep63, Cerkl, Ces3a, Cfl1, Cgnl1, Chka, Chmp1a, Chrna2, Cib4, Cic, Cit, Cited2, Cldn18, Clip2, Cln3, Cln6, Cnnm3, Cntrl, Col15a1, Copa, Coq9, Coro1b, Coro1c, Cpne3, Crebrf, Crygc, Ctc1, Cuedc1, Cul1, Cyb5r3, Cyp1b1, D17H6S53E, D7Ertd183e, Dazap1, Dbnl, Ddr2, Ddx17, Ddx23, Ddx5, Ddx55, Dele1, Dennd2b, Dhrsx, Dhx38, Diaph1, Dkk3, Dmpk, Dnah11, Dnajb5, Dnm2, Dock1, Vps26c, Dst, Dtx3, Ednrb, Eea1, Eef2, Drc8, Efcc1, Eid3, Eif4g1, Eif4g3, Emc10, Eno1, Entpd6, Epb41l1, Epb41l2, Eps8, Eri3, Erich5, Ermap, Erv3, Exosc10, Ext2, Eya1, Eya3, Ezh1, Fam114a2, Fam169a, Togaram1, Fam187a, Fam193a (PMID 29264374)
- Fam20b, Washc2, Fam217a, Fam227a, Sinhcaf, Fev, Fgf23, Flii, Fmnl1, Fnip2, Frs3, G6pd2, Gaa, Gabrg2, Gabrr3, Gadd45b, Gata5, Gatad2b, Gdap7, Gdi1, Gemin5, Glis3, Glra1, Gmppa, Gpr157, Gpr35, Gpr50, Gpr75, Grid2ip, Gstcd, Gtf2i, Gtf3c1, Gtpbp1, H1f5, H3c13, H3c3, H4c11, H4c12, H4c14, H4c4, Hadha, Heatr5b, Hexd, Hhipl2, Hira, Hjurp, Hmbox1, Hnrnpc, Hnrnpm, Hook2, Hoxa4, Hp1bp3, Hpcal1, Htatsf1, Htr6, Idua, Ift140, Il27, Immt, Impg1, Insig1, Insr, Irs2, Ist1, Itpk1, Itpkb, Izumo1, Jarid2, Kcnc3, Kctd18, Kctd19, Kdm4b, Kdm5a, Kif13b, Kif19a, Kitl, Klhl22, Kmt2a, Kmt2c, Krt2, Krtap31-1, Krtap5-5, Lars2, Lce1l, Ldb1, Lep, Letm1, Lhx6, Lin28a, Lin37, Lrp10, Lrp8os1, Lrrc2, Lrrc75aos2, Ly6g5b, Macroh2a1, Madd, Mafa, Mamld1, Mapk6, Matr3, Maz, Mcu, Med24, Mfap4, Mfn2, Mgat5b, Mia3, Mical1, Mlf2, Mmp24, Mpp1, Mprip, Mrgpra4, Mroh1, Msh4, Mtmr3, Mtx3, Muc17, Myb, Mybbp1a, Myh11, Myo9a, Nacc1, Nanog, Ncoa6, mt-Nd1, mt-Nd4l, mt-Nd5, Neurod2, Nhsl1, Niban1, Nkx1-1, Npas3, Npc1, Nr1h2, Nsun2, Ntn4, Oacyl, Ocel1, Olfr197, Or10ad1, Or10q1, Or13a18, Or13l2, Or2t48, Or2y1b, Or4a78, Or4e5, Or4k41 (PMID 29264374)
- Or4k50, Or51a8, Or51ac3, Or51d1, Or52h2, Or5p60, Or5p63, Or6b9, Or8d23, Or8g28, Orai1, Osbpl1a, Oxct2b, Oxr1, P2ry4, Pak5, Palld, Papolg, Pax2, Pcdhga9, Pcsk1n, Pcsk7, Pdcd6ip, Pde3a, Pde3b, Pdk2, Pdzrn3, Peg12, Pgap2, Pglyrp1, Phc2, Phf21a, Phf8, Phospho1, Phtf1os, Pias3, Pigb, Pigq, Pisd-ps3, Pkd2l2, Plec, Plekha6, Plekha7, Pltp, Plvap, Pmf1, Polr2a, Ppp1r12b, Ppp1r16a, Ppp6r1, Ppt2, Pramel11, Prelp, Prkcd, Prr12, Prrc2a, Prss37, Prss44, Ptchd3, Ptms, Ptprtos, Pum2, Pym1, Rab11b, Rab5b, Rad23a, Rai1, Ralgds, Rangap1, Raver1, Rbm15b, Rbm6, Rbp3, Rcc1, Reep5, Rere, Rexo1, Rfesd, Rfx1, Rhox3h, Rhox4a, Rictor, Rmi1, Rmnd1, Rnf213, Rprd1b, Rspo4, Rsu1, Rtl8a, Scamp2, Scaper, Sco2, Sec31b, Septin10, Sgsm1, Shisa7, Shisa9, Shprh, Siglec1, Sirt2, Skil, Slc12a6, Slc16a13, Slc17a5, Slc23a2, Slc23a4, Slc27a1, Slc35a4, Slc35f4, Slc38a7, Slc39a8, Slc3a2, Slc45a4, Slc4a2, Slc4a9, Slc6a21, Smarca4, Smarcd2, Smg9, Smkr1-ps, Smug1, Smurf2, Snora73a, Snx22, Socs5, Sorbs1, Sort1, Sox13, Sox9, Spata32, Speer4c1, Spire2, Spsb1, Srgap1, Srsf11, Ssbp3, Ssh1, Ssx2ip, St14, Ston2, Stxbp4, Sun1, Supt6, Sycp3, Syne2, Syt3, Tacr2, Taf15, Tapbpl, Tas2r113 (PMID 29264374)
- Tas2r143, Tbc1d13, Tbc1d14, Tbcel, Tbl1x, Tbrg4, Tctn2, Tecpr2, Tecr, Tgm7, Tha1, Thra, Tigit, Timm8a2, Tlk1, Tlr9, Tmc8, Tmco4, Tmem150c, Tmem192, Tmem89, Tmie, Tmx3, Tnk2os, Tnks, Tns3, Tpra1, Tram2, Trappc12, Trappc9, Trim72, Trpv3, Tsen15, Ttc39a, Ttll3, Ttll5, Tubgcp3, Uba1, Ubald1, Ubl7, Urml, Usp17lc, Usp36, Usp43, Vars1, Vmn1r132, Vmn1r30, Vmn1r51, Vmn2r1, Vmn2r97, Vps72, Wac, Wbp2, Wdfy3, Wdr48, Wdr49, Wdr6, Wdr76, Wdtc1, Wfdc10, Wfdc8, Wnk1, Wrn, Xkr4, Yipf3, Zbtb45, Zcchc24, Zfp26, Zfp287, Zfp426, Zfp444, Zfp445, Zfp456, Zfp534, Zfp605, Zfp609, Zfp740, Zfp800, Zfp827, Zfp839, Zfp971, Zfyve1, Zkscan3, Zmym2, Zmynd8, Zscan2 (PMID 29264374)
- A2ml1, Abcb1b, Abhd2, Acta2, Actn1, Adam8, Adamts4, Adamtsl5, Agpat2, Ahnak, Aif1l, Akr1c14, Alb, Alkal1, Ambp, Ankrd37, Anxa3, Aqp5, Arf5, Arfgef2, Arg1, Arid3a, Arid5a, Armcx4, Arpc1b, Arrdc2, Atf4, Atp1b1, Atp6v0c, Atp8b1, Csrnp1, Bcl2, Bcl2l1, Bcl2l15, Bcl3, Bhlha15, Bhlhe40, Bst1, Bysl, Calca, Camk2n2, Ccbe1, Cck, Ccn2, Ccn5, Ccng1, Cd14, Cd207, Cd302, Cda, Cdkn1a, Cebpd, Ces1c, Cgref1, Clca1, Clca2, Clcn5, Clic1, Cltb, Cmip, Coa7, Col4a1, Col4a2, Cp, Crispld2, Csnk1d, Ctsd, Ctsh, Cxcl17, Cyp4a14, Ddx21, Ddx39a, Dipk1b, Dnajc7, Dnpep, Dohh, Ear7, Ece2, Eef1e1, Eif5a, Eln, Epha2, Ergic1, Esd, Eya2, F3, Fads3, Fbn1, Fdft1, Fdps, Fgb, Fgfbp1, Fgg, Fkbp10, Fkbp14, Fkbp2, Fkbp5, Fst, Fstl3, Galnt10, Gch1, Gdpd2, Get4, Gfer, Gjb3, Gjb4, Glipr1, Glrx, Gnai1, Gng12, Gnl3, Golm1, Golph3, Gp2, Gpatch4, Gria3, Grwd1, H13, Hacd1, Hamp, Haus7, Hdlbp, Hkdc1, Hlf, Icam1, Icos, Ier5l, Ifi211, Ifitm2, Ifrd1, Igh, Igh-VJ558, Il17ra, Il20rb, Il24, Il4ra, Itga3, Itga5, Itga7, Itpa, Klhdc8a, Klhl2, Krt18, Krt19, Krt79, Krt8, Lgals1, Litaf, Lman1, Lmo7 (PMID 27760801)
- Lox, Lrg1, Lrrc59, Lss, Ltbp2, Ltf, Ly6c1, Maff, Mafk, Mal, Map3k6, Map6, Mapk13, Mars1, Mboat1, Mfsd2a, Mlph, Mpdu1, Msln, Mtor, Muc4, Mvk, Mx1, Myc, Myl9, Myrip, Naa25, Nucleolin, Ndufa11, Nop58, Nhp2, Nop16, Notch4, Nppa, Nr1d1, Nrcam, Nsg1, Nubp1, Nudt8, Nus1, Oaz2, Osmr, P3h1, P4ha2, Pappa, Parp3, Pdlim7, Peli2, Per1, Pgf, Phlda1, Pla1a, Plat, Plaur, Plb1, Plin2, Plp2, Plxna2, Pmepa1, Pmvk, Pno1, Poc1a, Pofut2, Polr3d, Ppp1r2, Ppy, Prdx6-ps2, Prelid1, Prmt8, Prrc1, Psmd3, Ptgis, Ptprf, Rab20, Rassf1, Rbfox3, Rbm3-ps, Rgcc, Rin1, Riok3, Rnh1, Rps19, Rtn3, Rwdd4a, Sdad1, Sdcbp2, Sema6b, Sema7a, Serpina3m, Sertad1, Sertad3, Sfn, Sh3pxd2b, Slc12a4, Slc15a2, Slc35e3, Slc39a1, Slc39a14, Smarce1-ps1, Smg6, Snai1, Sphk1, Sprr1a, Srm, Srprb, Ssr4, Stat5a, Steap1, Stra6l, Stt3b, Surf4, Syt12, Tacstd2, Tbl3, Tcf23, Tef, Tent5b, Tgm2, Thbs1, Timm8a1, Timp3, Timp4, Tkt, Tmbim1, Tmem213, Tmem252, Tmem54, Tmem97, Tnfrsf12a, Tnpo3, Traip, Tram1, Trim16, Trim29, Tspan11, Tspan4, Ttc39c, Tuba8, Tubb4a, U2af1, Ube2j1, Ube2m, Ubl4a, Uchl1, Uchl4, Upb1, Usp12, Uxt, Vav1, Vill (PMID 27760801)
- Vps33a, Wdr4, Wdr74, Wfdc21, Lyve1, Ykt6, Zdhhc12, Zfp503, Zfp672 (PMID 27760801)
- Drosha, Mir101a, Mir103-2, Mir10b, Mir1249, Mir127, Mir128-1, Mir1306, Mir139, Mir143, Mir147, Mir148a, Mir152, Mir181d, Mir1843a, Mir185, Mir188, Mir190a, Mir1930, Mir1934, Mir1938, Mir1947, Mir1949, Mir1956, Mir195a, Mir1960, Mir1968, Mir1981, Mir1983, Mir199b, Mir19a, Mir19b-1, Mir200b, Mir203, Mir210, Mir2137, Mir22, Mir23a, Mir23b, Mir27b, Mir29a, Mir29b-1, Mir29b-2, Mir3057, Mir3061, Mir3063, Mir3066, Mir3069, Mir3075, Mir3079, Mir3084-1, Mir3086, Mir3089, Mir3091, Mir3095, Mir3098, Mir3103, Mir3109, Mir324, Mir326, Mir330, Mir340, Mir345, Mir350, Mir369, Mir374b, Mir378b, Mir410, Mir425, Mir449c, Mir450b, Mir491, Mir500, Mir501, Mir503, Mir505, Mir5100, Mir5106, Mir5118, Mir5119, Mir5121, Mir5126, Mir5128, Mir542, Mir5627, Mir574, Mir664, Mir671, Mir677, Mir693, Mir700, Mir702, Mir703, Mir704, Mir877, Mirlet7d (PMID 29247641)
- Adh1, Akr1c18, Ap3d1, Apoe, Atf5, Atp5f1d, Bcl2a1b, Bmf, Calm3, Cbr1, Ccl21d, Cd320, Cfdp1, Cib1, Cldn1, Clec2d, Cmtm6, Comp, Cryab, Cxcl13, Cyp11a1, Cyp17a1, Cyp4f18, Dap, Dhcr7, Ecsit, Elp2, Enox1, Ephx2, Fastkd1, Fcgr3, Fkbp1b, Gapdh, Golga2, Golga4, Gpx3, H2-Q6, Hdac4, Hoxa5, Hpgd, Id3, Lgmn, Mafg, Mcoln1, Miox, Mpo, Mta2, Kat7, mt-Nd4, Ndufb3, Noc2l, P4ha1, Pcyox1l, Pik3ca, Pik3cg, Pnpo, Polr1b, Ppp1r10, Preb, Ptprv, Rhob, Rxfp1, S100a6, Safb, Scarb1, Scd2, Scgb1a1, Serinc3, Skap2, Soat1, Star, Tchp, Tcn2, Trim56, Trpv2, Tsc22d3, Uba52, Unc5b, Vat1, Zfp13 (PMID 23131501)
- Adora1, Ahsp, Alpl, Asgr2, C1qb, C1ra, C1rb, C1s1, C3, C3ar1, Ccl11, Ccl12, Ccl17, Ccl19, Ccl20, Ccl22, Ccl6, Ccl8, Ccl9, Ccr4, Ccr5, Cd40lg, Ch25h, Chmp4b, Clec5a, Crp, Csf3, Cxcl10, Cxcl11, Cxcl5, Cxcl9, D17H6S56E-5, Il1r2, Itgae, Lcn2, Lemd1, Lgi2, Ly6, Mir133a-1, Mir133b, Mir135b, Mir141, Mir144, Mir193a, Mir1a-1, Mir21a, Mir33, Mir34b, Mir34c, Mir449a, Noxa1, Pigr, Proz, Retnla, Rgs16, Saa1, Serpina3n, Slc6a20a, Steap4, Timp1, Tnf, Vnn1, Vnn3, Wfdc17, Xcr1 (PMID 21259345)
